# CtsR regulon

Organism: Streptococcus mitis B6
Source: RegPrecise 3
Regulator type: Transcription factor
Regulation mode: repressor
Size: 7 genes in 5 operons
Method: comparative genomics reconstruction; positions are relative to the first gene's start codon

Regulated operons:
- ctsR-clpC. Site: ATAGTCAAAGATAGTCAAGGTTTA at -44 (score 0.4). Genes: ctsR (smi_2046): Stress and heat shock response transcriptional regulator CtsR, CtsR family; clpC (smi_2045): ATP-dependent Clp protease ATP-binding subunit ClpC.
- clpE. Site: TAGAATTTGACTATTTTTGACCTT at -62 (score 6.3). Genes: clpE (smi_0865): ATP-dependent Clp protease, ATP-binding subunit ClpE.
- clpL. Site: AAATCCTTGACCTTTTCTGACTAA at -276 (score 6.3). Genes: clpL (smi_1765): ATP-dependent Clp protease, ATP-binding subunit.
- groS-groL. Site: TTTTTCTTGACTATTTCTGACCAA at -102 (score 6.8). Genes: groS (smi_0481): Heat shock protein 60 family co-chaperone GroES; groL (smi_0482): Heat shock protein 60 family chaperone GroEL.
- clpP. Site: AAAAATTTGACCTTTTTTGACCAA at -89 (score 6.8). Genes: clpP (smi_1417): ATP-dependent Clp protease proteolytic subunit (EC 3.4.21.92).

Biological process: Heat shock response
Effector: Heat shock
Regulator family: CtsR
Regulator locus tag: smi_2046
Regulog: CtsR - Streptococcaceae
